Reaction catalysed:
- a long-chain fatty aldehyde + NADP(+) + CoA = a long-chain fatty acyl-CoA + NADPH + H(+)
Rhea reactions: a long-chain fatty aldehyde + NADP(+) + CoA = a long-chain fatty acyl-CoA + NADPH + H(+) (RHEA:15437)
Pathways recorded on its proteins:
- Lipid metabolism; fatty acid reduction for biolumincescence (7)

Swiss-Prot proteins (7 in 6 organisms):
- Aliivibrio fischeri (Vibrio fischeri): luxC (P12748)
- Photobacterium leiognathi: luxC (Q03324), luxC (P29236)
- Photobacterium phosphoreum: luxC (P19841)
- Photorhabdus laumondii subsp. laumondii (strain DSM 15139 / CIP 105565 / TT01) (Photorhabdus luminescens subsp. laumondii): luxC (Q7N577)
- Photorhabdus luminescens (Xenorhabdus luminescens): luxC (P23113)
- Vibrio harveyi (Beneckea harveyi): luxC (P08639)

This is EC 1.2.1.50, long-chain-fatty-acyl-CoA reductase.
Other names: acyl-CoA reductase
Class: Oxidoreductases (EC 1.-.-.-) > Acting on the aldehyde or oxo group of donors (EC 1.2.-.-) > With NAD(+) or NADP(+) as acceptor (EC 1.2.1.-)
Comments:
- Together with EC 6.2.1.19 forms a fatty acid reductase system which produces the substrate of EC 1.14.14.3, thus being part of the bacterial luciferase system.
